Il22 (MGI:MGI:1355307)
Organism: Mus musculus
Type: Gene Ontology causal activity model

Annotated activities:
- Il22 acts causally upstream of or within reactive oxygen species metabolic process [PMID 12700595]
- Il22 acts causally upstream of or within positive regulation of transcription by RNA polymerase II [PMID 16982811]
- Il22 acts causally upstream of or within regulation of tyrosine phosphorylation of STAT protein [PMID 12700595]
- Il22 acts causally upstream of or within negative regulation of inflammatory response [PMID 23075849]
- Il22 has protein binding; input Il22ra2 [PMID 12700595]